GP63 functions in Leishmania [16,30]
Development of DNA Aptamers Against Leishmania infantum GP63 Protein for Therapeutic and Diagnostic Applications. Lucía Román-Álamo, et al. Pharmaceutics. 2026 Mar;18(3). PMC13029188, F1

Schematic diagram of GP63 functions in Leishmania [16,30]. GP63 facilitates parasite migration through the extracellular matrix by degrading its components and protects Leishmania from complement-mediated lysis by cleaving complement component 3b (C3b) into its proteolytically inactive form (iC3b), which can bind to complement receptor types 1 and 3. GP63 binds macrophage fibronectin receptors, promoting adhesion of promastigotes to host cells. GP63 is secreted by promastigotes either via the classical secretory pathway through the flagellar pocket or via exosomes. It is believed that GP63 enters the macrophage cytoplasm through lipid rafts, where it cleaves and activates tyrosine phosphatases, such as SHP-1. This activation downregulates signaling pathways, including JAK2/STAT1α, which leads to an altered macrophage function. GP63 also modulates transcriptional regulation by inhibiting the mTOR pathway and targeting transcription factors such as AP-1 or NF-κB in the perinuclear region. In the amastigote stage, GP63 is thought to protect the parasite from the harsh phagolysosomal environment. Together, these functions promote Leishmania survival within host cells [16,30]

Automatic matches of the figure's words to Homo sapiens gene names (unchecked): C3, ERVK-3, LMLN, PTPN6, NFKB1, RELA, RELB, REL, NFKB2, FOS, FOSB, JUN, JUNB, JUND, FOSL1, FOSL2, MTOR, JAK2
